Organism: Mus musculus
Source: CORUM
Purification: coimmunoprecipitation
Reference: PMID 25511804

Subunits (2):
- Slc6a3 (solute carrier family 6 (neurotransmitter transporter, dopamine), member 3): Sodium-dependent dopamine transporter
- Drd3 (dopamine receptor D3): D

Complex: Drd3-Slc6a complex
Synonyms: D3R-DAT complex
Functions: regulation of dopamine uptake involved in synaptic transmission
